D-allothreonine acetaldehyde-lyase (glycine-forming)
KEGG reaction R08196

Equation
D-Allothreonine <=> Glycine + Acetaldehyde

Compounds
Glycine (C00037, C2H5NO2)
Acetaldehyde (C00084, C2H4O)
D-Allothreonine (C12317, C4H9NO3)

Substrate-product pairs
Glycine / D-Allothreonine (RC00312)
Acetaldehyde / D-Allothreonine (RC00372)

Enzymes
D-threonine aldolase (EC 4.1.2.42)

Orthologs
D-threonine aldolase (dta, K19967)

Cross-references
RHEA: 20076
